MNXR131634: acireductone dioxygenase (Fe(2+)-requiring)

Reaction: 2-oxobutanoate + formate = 1,2-Dihydroxy-3-ketopent-1-ene + O2
Not balanced or not checked.
EC numbers: 1.13.11.54 (acireductone dioxygenase (Fe(2+)-requiring))

The same reaction in each source database:
- SABIO-RK 12963: O2 + 1,2-Dihydroxy-3-ketopent-1-ene = Formate + 2-Oxobutyrate
